Relations of Homo sapiens CEP89 in Comparative Toxicogenomics Database, through Pathway Commons
Gene-to-gene relations here were derived automatically, often by joining two papers through a shared chemical. They need not mean that one gene acts on the other.

CEP89 has its expression controlled by NOG [PMID 27188386].
CEP89 is affected by Lactic Acid [PMID 30851411]; aflatoxin B1 [PMID 30157460]; aristolochic acid A [PMID 33212167]; bisphenol A [PMID 33670352]; caffeine [PMID 35688186]; cisplatin [PMID 27392435]; cyclosporin A [PMID 25562108]; dorsomorphin [PMID 27188386]; doxorubicin [PMID 29803840]; geldanamycin [PMID 26705709]; hydrogen peroxide [PMID 20044591]; lead(0) [PMID 19921347]; methyl methanesulfonate [PMID 23649840]; methylmercury chloride [PMID 28001369]; oligomycin [PMID 32368861]; paracetamol [PMID 22230336, 25704631]; quercetin [PMID 21632981]; temozolomide [PMID 31758290]; thimerosal [PMID 27188386]; torcetrapib [PMID 23228038]; trichostatin A [PMID 26272509, 27188386]; valproic acid [PMID 37505509]; vorinostat [PMID 27188386].